EC 4.1.1.33: diphosphomevalonate decarboxylase

Reaction catalysed:
- (R)-5-diphosphomevalonate + ATP = isopentenyl diphosphate + ADP + CO2 + phosphate
Other names: mevalonate diphosphate decarboxylase; mevalonate pyrophosphate decarboxylase
Class: Lyases (EC 4.-.-.-) > Carbon-carbon lyases (EC 4.1.-.-) > Carboxy-lyases (EC 4.1.1.-)
Rhea reactions: (R)-5-diphosphomevalonate + ATP = isopentenyl diphosphate + ADP + CO2 + phosphate (RHEA:23732)
Pathways recorded on its proteins:
- Isoprenoid biosynthesis; isopentenyl diphosphate biosynthesis via mevalonate pathway; isopentenyl diphosphate from (R)-mevalonate (13)
- Steroid biosynthesis; cholesterol biosynthesis (6)

Swiss-Prot proteins (19 in 17 organisms):
- Arabidopsis thaliana (Mouse-ear cress): MVD1 (O23722), MVD2 (F4JCU3)
- Aspergillus fumigatus (strain ATCC MYA-4609 / CBS 101355 / FGSC A1100 / Af293) (Neosartorya fumigata): mvd1 (Q4WNV9)
- Bos taurus (Bovine): MVD (Q0P570)
- Candida albicans (strain SC5314 / ATCC MYA-2876) (Yeast): MVD (A0A1D8PC43)
- Danio rerio (Zebrafish) (Brachydanio rerio): mvd (Q5U403)
- Debaryomyces hansenii (strain ATCC 36239 / CBS 767 / BCRC 21394 / JCM 1990 / NBRC 0083 / IGC 2968) (Yeast) (Torulaspora hansenii): MVD1 (Q6BY07)
- Dictyostelium discoideum (Social amoeba): mvd (Q54YQ9)
- Eremothecium gossypii (strain ATCC 10895 / CBS 109.51 / FGSC 9923 / NRRL Y-1056) (Yeast) (Ashbya gossypii): MVD1 (Q751D8)
- Ganoderma lucidum (Ling zhi medicinal fungus) (Bracket fungus): MVD (G9BIY1)
- Gibberella zeae (strain ATCC MYA-4620 / CBS 123657 / FGSC 9075 / NRRL 31084 / PH-1) (Wheat head blight fungus) (Fusarium graminearum): ERG19 (I1S130)
- Homo sapiens (Human): MVD (P53602)
- Mus musculus (Mouse): Mvd (Q99JF5)
- Panax ginseng (Korean ginseng): MVD1 (D0EAP4), MVD2 (F8QQQ7)
- Rattus norvegicus (Rat): Mvd (Q62967)
- Saccharolobus solfataricus (strain ATCC 35092 / DSM 1617 / JCM 11322 / P2) (Sulfolobus solfataricus): SSO2989 (Q97UL5)
- Saccharomyces cerevisiae (strain ATCC 204508 / S288c) (Baker's yeast): MVD1 (P32377)
- Schizosaccharomyces pombe (strain 972 / ATCC 24843) (Fission yeast): mvd1 (O13963)
